Level of organisation: Molecular
Component: object deoxyribonucleic acid (CHEBI:16991), action increased
Downstream events: Inadequate DNA repair; Increase, Mutations; Increase, DNA strand breaks; Increase, Chromosomal aberrations
Taxa (evidence): human and other cells in culture, human, mouse, rat
Life stages: All life stages
Sex: Unspecific

Name: Bulky DNA adducts, increase
Key event 1879, AOP-Wiki

Part of:
- Bulky DNA adducts leading to mutations (AOP 397, as molecular initiating event)
- Bulky DNA adducts leading to chromosomal aberrations and mutations (AOP 644, as molecular initiating event)

How it works:
Bulky DNA adducts are formed when activated genotoxic aromatic compounds interact with the nitrogenous bases of DNA. This occurs at various sites. The most common reactive sites for these adduct is C8, N7, N3 and N2 positions of guanine, the N7, N6, N3, and N1 positions of adenine, the N3, N4, and O2 positions of cytosine, and the N3, O2, and O4 positions of thymine (As reviewed by Hwa Yun et al., 2020). The position of the adduct depends on the chemical structure of the activated aromatic compound. Some adducts are not stable, but some can persist. For example, the most harmful adducts formed by benzo(a)pyrene are from radicals that bind to the N7 and C8 of purines (IARC., 2012). Aristolochic Acid forms adducts at N6 of adenine and Aflatoxin B1 forms adducts at the N7 of Guanine (Arlt et al., 2002). This KE describes an increase in Bulky adducts. These adducts can cause depurination, transversions which in turn cause DNA damage and chromosome aberrations.

How it is measured or detected:
Quantification of Bulky DNA Adducts
- 32P Post labelling is used for the detection of DNA adducts (for PAHs and also Aristolochic Acid) (Gupta et al., 1982; Klaene et al., 2013; Phillips and Arlt., 2014)
- The DNA is isolated using the standard methods and digested into 3′-deoxynucleoside monophosphates. A 32P-orthophosphate from [gamma-32P] ATP is used to radiolabel the adducts in a reaction catalyzed by T4 polynucleotide kinase.
- The radiolabelled nucleotides are separated and detected by thin-layer chromatography. They are quantified by scintillation counting. This is usually used to detect bulky adducts.
- Nuclease P1 can be used for enrichment with PAH adducts. Using 1-Butanol to extract the adducted molecules before labelling is another optimization method and it works well with aromatic amines.
- CometChip assay (modified by adding DNA synthesis inhibitors (Ngo et al.,2020)
- This variation of the assay uses DNA synthesis inhibitors to convert bulky lesions into detectable SSBs.
- HepaCometChip uses Hydroxyurea (HU) and 1-β-d-arabinofuranosyl cytosine (AraC) to detect SSBs formed from bulky adducts in the presence of the high metabolism of HepaRG™ cells.
- HU inhibits the enzyme ribonucleotide reductase. This enzyme mediates the synthesis of deoxyribonucleotides (dNTPs). When it is inhibited dNTPs are depleted which inhibits NER.
- AraC’s structure allows it to be incorporated into DNA and interrupts DNA elongation.
- HU and AraC delay the removal of NER and SSB intermediates. The prolonged presence of NER intermediates are indicators of bulky lesions and can be observed as comet detectable SSBs.
- The number of bulky lesions is then measured by detecting the % of DNA found in the tail of the comet compared to untreated samples. Percentage DNA in the comet tail is proportional to the level of strand breaks.
Other methods for adduct detection
A variety of other methods are available to measure bulky DNA adducts including Isotope dilution mass spectrometry (MS) liquid chromatography mass spectrometry (LC–MS), gas chromatography mass spectrometry (GC–MS), capillary electrophoresis mass spectrometry (CE–MS). (Long et al., 2018; Fischer et al., 2018; Chang et al., 2017; Woo et al., 2011)
- https://aopwiki.org/events/373

Taxonomic applicability:
Bulky adducts can occur in virtually any cell type or organism, as long as the organism/cell type has the xenobiotic metabolism enzymes necessary to activate pro-mutagens when required. Bulky adducts have been detected both in vitro (various cell lines) and in vivo in mammalian cells (human, mouse, rat), and can occur in males and females at any life stage.

References:
Arlt VM, Stiborova M, Schmeiser HH. Mutagenesis. 2002; 17:265–277.
Barnes, J. L., Zubair, M., John, K., Poirier, M. C., & Martin, F. L. (2018). Carcinogens and DNA damage. Biochemical Society transactions, 46(5), 1213–1224. https://doi.org/10.1042/BST20180519
Grollman, A. P., Shibutani, S., Moriya, M., Miller, F., Wu, L., Moll, U., Suzuki, N., Fernandes, A., Rosenquist, T., Medverec, Z., Jakovina, K., Brdar, B., Slade, N., Turesky, R. J., Goodenough, A. K., Rieger, R., Vukelić, M., & Jelaković, B. (2007). Aristolochic acid and the etiology of endemic (Balkan) nephropathy. Proceedings of the National Academy of Sciences of the United States of America, 104(29), 12129–12134. https://doi.org/10.1073/pnas.0701248104
Groopman, J. D., Croy, R. G., & Wogan, G. N. (1981). In vitro reactions of aflatoxin B1-adducted DNA. Proceedings of the National Academy of Sciences, 78(9), 5445-5449.
Gupta, R. C., Reddy, M. V., & Randerath, K. (1982). 32 P-postlabeling analysis of non-radioactive aromatic carcinogen—DNA adducts. Carcinogenesis, 3(9), 1081-1092.
Hanahan D, Weinberg RA. Hallmarks of cancer: the next generation. Cell. 2011 Mar 4;144(5):646-74. doi: 10.1016/j.cell.2011.02.013. PMID: 21376230.
Hwa Yun, B., Guo, J., Bellamri, M., & Turesky, R. J. (2020). DNA adducts: Formation, biological effects, and new biospecimens for mass spectrometric measurements in humans. Mass spectrometry reviews, 39(1-2), 55-82.
IARC Some non-heterocyclic polycyclic aromatic hydrocarbons and some related exposures. IARC Monogr Eval Carcinog Risks Hum. 2010;92:1–853. https://www.ncbi.nlm.nih.gov/pmc/articles/PMC4781319/
IARC Working Group on the Evaluation of Carcinogenic Risks to Humans. Chemical Agents and Related Occupations. Lyon (FR): International Agency for Research on Cancer; 2012. (IARC Monographs on the Evaluation of Carcinogenic Risks to Humans, No. 100F.) BENZO[a]PYRENE. Available from: https://www.ncbi.nlm.nih.gov/books/NBK304415/
Jessica L. Barnes, Maria Zubair, Kaarthik John, Miriam C. Poirier, Francis L. Martin; Carcinogens and DNA damage. Biochem Soc Trans 19 October 2018; 46 (5): 1213–1224. doi: https://doi.org/10.1042/BST20180519
Li, X. L., Guo, X. Q., Wang, H. R., Chen, T., & Mei, N. (2020). Aristolochic Acid-Induced Genotoxicity and Toxicogenomic Changes in Rodents. World journal of traditional Chinese medicine, 6(1), 12–25. https://doi.org/10.4103/wjtcm.wjtcm_33_19
McDaniel, L. P., Elander, E. R., Guo, X., Chen, T., Arlt, V. M., & Mei, N. (2012). Mutagenicity and DNA adduct formation by aristolochic acid in the spleen of Big Blue® rats. Environmental and molecular mutagenesis, 53(5), 358-368.
Ngo, L. P., Owiti, N. A., Swartz, C., Winters, J., Su, Y., Ge, J., Xiong, A., Han, J., Recio, L., Samson, L. D., & Engelward, B. P. (2020). Sensitive CometChip assay for screening potentially carcinogenic DNA adducts by trapping DNA repair intermediates. Nucleic acids research, 48(3), e13. https://doi.org/10.1093/nar/gkz1077
Phillips, D. H., & Arlt, V. M. (2014). 32 P-Postlabeling Analysis of DNA Adducts. In Molecular Toxicology Protocols (pp. 127-138). Humana Press, Totowa, NJ.
Yun, B. H., Sidorenko, V. S., Rosenquist, T. A., Dickman, K. G., Grollman, A. P., & Turesky, R. J. (2015). New approaches for biomonitoring exposure to the human carcinogen aristolochic acid. Toxicology research, 4(4), 763-776.